MIBiG BGC0001524: barnesin A

Organism: Sulfurospirillum barnesii SES-3 (NCBI taxon 760154)
Biosynthetic class: NRPS, Type I; PKS
Locus: CP003333.1, positions 713687-734668
Annotation: completeness unknown, quality questionable.

Compounds
- barnesin A: C25H37N5O5, 487.2795 Da; SMILES CCCCC/C=C/C(=O)N[C@@H](CC1=CC=C(C=C1)O)C(=O)N[C@@H](CCCN=C(N)N)/C=C/C(=O)O; bioactivity: Enzyme inhibition; structure evidence: MS/MS [doi:10.1002/cbic.70305]; Total synthesis [doi:10.1002/cbic.70305]; Other (heterologous expression) [doi:10.1002/cbic.70305]; database ids npatlas:NPA028381

Genes, in cluster order
- Sulba_0743 (AFL68048.1): response regulator with CheY-like receiver domain and winged-helix DNA-binding domain. predicted role: regulatory
- Sulba_0744 (AFL68049.1): uncharacterized protein associated with GTPases
- Sulba_0745 (AFL68050.1): cyclic peptide transporter. predicted role: transport
- Sulba_0746 (AFL68051.1): membrane protease subunit, stomatin/prohibitin
- Sulba_0747 (AFL68052.1): amino acid/amide ABC transporter substrate-binding protein, HAAT family. predicted role: transport
- Sulba_0748 (AFL68053.1): amino acid adenylation enzyme/thioester reductase family protein. predicted role: biosynthetic; domain order Condensation_Starter - AMP-binding - PCP - Condensation_LCL - AMP-binding - PCP
- Sulba_0749 (AFL68054.1): beta-ketoacyl synthase family protein,phosphopantetheine-containing protein. predicted role: biosynthetic, additional; domain order PKS_KS(Trans-AT-KS) - PKS_DH - PKS_KR - PCP - Thioesterase
- Sulba_0750 (AFL68055.1): uncharacterized protein associated with GTPases
- Sulba_0751 (AFL68056.1): phosphopantetheinyl transferase. predicted role: biosynthetic, additional; domain order ACPS
- Sulba_0752 (AFL68057.1): periplasmic component of amino acid ABC-type transporter/signal transduction system. predicted role: biosynthetic, additional
- Sulba_0753 (AFL68058.1): Na+/H+ dicarboxylate symporter. predicted role: transport
- Sulba_0754 (AFL68059.1): hypothetical protein

References: PMID 29901979, doi:10.1002/cbic.70305, doi:10.1021/acschembio.8b00445, doi:10.1021/acs.orglett.0c00723